MNXR153320: Dextrin transport in via proton symport

Reaction: PMF (MNXM01) [side 1] + Dextrin (MNXM737241) [side 1] = PMF (MNXM01) [side 2] + Dextrin (MNXM737241) [side 2]
Mass and charge balanced. Transport between compartments.
Compounds:
- PMF (MNXM01; mnx:PMF), H, charge 1, SMILES [H+]
- Dextrin (MNXM737241; biggM:dextrin)

The same reaction in each source database:
- BiGG DEXTRINt2 (Dextrin transport in via proton symport): H+ [cytosol] + Dextrin C12H20O10 [cytosol] = H+ [extracellular] + Dextrin C12H20O10 [extracellular]
